FGF/FGFR signaling pathway
Targeting Fibroblast Growth Factor Pathways in Prostate Cancer. Paul Corn, et al. Clin Cancer Res. ;19(21):5856-5866. PMC3926427, F1

The FGF/FGFR signaling pathway. FGF ligand binding triggers formation of the FGF/FGFR/HSP complex, leading to autophosphorylation of the FGFR. Docking proteins such as FGFR substrate 2 (FRS2α) and phospholipase C gamma (PLCγ) activate downstream pathways, including RAS/RAF/MEK, phosphoinositide 3-kinase (PI3K)/AKT/mammalian target of rapamycin (mTOR), and signal transducer and activator of transcription. The pathway can be positively (HSP, SFBP) or negatively (SEF, Sprouty, MKP3) regulated at many different nodes. Intermediaries of FGF signaling are also activated by additional cytokines and growth factors (e.g. IL-6, EGF, and TGFβ).

Automatic matches of the figure's words to Homo sapiens gene names (unchecked): EGF, GRB2, MTOR
